Pathway figure: Molecular mechanisms of the anti-tumor effects of PDEs
Paper: Plant-derived exosomes: an emerging delivery platform for cancer therapy. Yu Zhou, et al. J Nanobiotechnology. 2026;24(NA). PMC12933916, F8
Candidate Homo sapiens genes, from OCR of the figure and alias matching: EGF, EGFR, MDM2, BAX, ULK1, MTOR, TLR4, ARG1, CDK2, CD80, CD86

Caption: Molecular mechanisms of the anti-tumor effects of PDEs. This scheme illustrates three primary and interconnected mechanisms through which exosomes from diverse botanical sources exert their anticancer activity. (1) Direct tumor cell killing: PDEs induce intrinsic apoptosis by modulating Bax/Bcl-2 balance and activating caspases, enforce G1/S cell cycle arrest via p53/p21 and GADD45α pathways, and inhibit pro-survival signaling such as PI3K/Akt/mTOR. (2) Tumor microenvironment (TME) reprogramming: PDEs repolarize tumor-associated macrophages from M2 to M1 phenotype by inhibiting STAT3 and activating NF-κB signaling, promoting cytokine release (e.g., TNF-α, IL-12); combine with direct effects on T cells (e.g., downregulating PD-1, reducing Tregs), enhance CD8+ T cell recruitment and synergizes with immune checkpoint inhibitors. (3) Metabolic interference: PDEs disrupt tumor metabolism by inhibiting key enzymes, such as glucose-6-phosphate dehydrogenase (pentose phosphate pathway) and acetyl-CoA carboxylase 1 (lipid synthesis), and by inducing mitochondrial ROS production, leading to oxidative damage and apoptosis. (4) PDEs can be combined with external stimuli such as heat, light, or sound to further enhance their therapeutic effects. Their ability to act through multiple complementary mechanisms highlights their unique potential as versatile therapeutic agents and delivery platforms that can overcome drug resistance and achieve strong anticancer activity
